crebbpa (ZFIN:ZDB-GENE-050208-439)
GO-CAM causal activity model. Organism: Danio rerio.

Annotated activities:
- crebbpa acts causally upstream of or within hematopoietic progenitor cell differentiation [mutant phenotype: PMID 24240475]
Other statements:
- crebbpa (located in cytoplasm) [direct assay: PMID 26260685]
- crebbpa (located in nucleus) [direct assay: PMID 26260685]